Organism: Homo sapiens
Source: TRRUST v2
Content: regulatory links found by sentence-based text mining and checked by hand

Activated targets (1):
- BCL2 (BCL2 apoptosis regulator): PMID 17685435

Repressed targets (1):
- PRDX5 (peroxiredoxin 5): PMID 19229864

Targets, direction not stated (3):
- HLA-DQB1 (major histocompatibility complex, class II, DQ beta 1): PMID 12823858
- CXCL8 (C-X-C motif chemokine ligand 8): PMID 16829531
- BIRC3 (baculoviral IAP repeat containing 3): PMID 16829531

Transcription factor: DEK (DEK proto-oncogene)
